Dapsone
organism not stated, Comparative Toxicogenomics Database, MeSH D003622

Interactions in context:
- NAT2 protein results in increased metabolism of Dapsone (PMID 15999287)

Effects on cell and tissue processes:
- Dapsone results in decreased leukocyte chemotaxis, in Neutrophils (PMID 11359455)
